TTC14 (tetratricopeptide repeat domain 14)
Signalling relations curated in SPIKE. Organism: Homo sapiens.

- Interacts with: CCDC85B (Y2H) [PMID 16189514]